# CD20 Ca2+ Channel (CD20)
Organism: Homo sapiens
Source: TCDB, family

Members (8):
1. ENTREP2, MS4A1, MS4A10, MS4A14, MS4A2, TMEM176A, TMEM176B, TMEM212